# sPLA2, secretory Phospholipase A2 (Drosophila melanogaster)

Lipid-related gene in the LIPID MAPS Proteome Database (LMP008933). Gene ID 35665. UniProt Q6XPX3, Q8SZB2.

Synonyms: CG11124; CG14507; Dmel\CG11124; secretory phospholipase A[[2]]; sPLA[[2]]
Map Location: 43C1-43C1
GO function: calcium-dependent phospholipase A2 activity (IDA); calcium ion binding (IEA)
GO process: lipid catabolic process (IEA); phospholipid metabolic process (IEA)
GO component: extracellular region (IEA)
Domains: Phospholipase A2; Phospholipase A2 domain; Phospholipase A2, active site